One subsystem of Recon3D, a genome-scale metabolic model of Homo sapiens, version 3.01: 18 reactions and 24 genes.

1. Galnac Transferase, Golgi Apparatus, EC 2.4.1.41
   Uridine-5'-Diphosphate-N-Acetyl-D-Galactosamine + Protein-Linked Serine Or Threonine Residue (O-Glycosylation Site) => Proton + Uridine Diphosphate + Tn Antigen  (Golgi apparatus)
   Genes: GALNT8 or GALNT12 or GALNT1 or GALNT9 or GALNT4 or GALNT10 or GALNT13 or GALNT6 or GALNT15 or GALNT5 or GALNT10 or GALNT2 or GALNT7 or GALNT8 or GALNT14 or GALNT11 or GALNT3
   Evidence: PMID 10767557, 12417297, 12507512, 12634319, 15147861, 9765313

2. Core 3 Beta-GlcNac-Transferase, Golgi Apparatus, EC 2.4.1.147
   Uridine-5'-Diphosphate-N-Acetyl-Alpha-D-Glucosamine + Tn Antigen => Proton + Uridine Diphosphate + Core 3  (Golgi apparatus)
   Genes: B3GNT6
   Evidence: PMID 11821425

3. Core 4 Beta6-Galnac-Transferase, Golgi Apparatus, EC 2.4.1.148
   Uridine-5'-Diphosphate-N-Acetyl-Alpha-D-Glucosamine + Core 3 => Proton + Uridine Diphosphate + Core 4  (Golgi apparatus)
   Genes: GCNT3
   Evidence: PMID 9915862

4. Core 5 Alpha-Galnac-Transferase, Golgi Apparatus
   Uridine-5'-Diphosphate-N-Acetyl-D-Galactosamine + Tn Antigen => Proton + Uridine Diphosphate + Core 5  (Golgi apparatus)
   Note: EC 2.4.1.- NCD

5. Core 6 Beta-GlcNac-Transferase A, Golgi Apparatus, EC 2.4.1.102
   Uridine-5'-Diphosphate-N-Acetyl-Alpha-D-Glucosamine + Tn Antigen => Proton + Uridine Diphosphate + Core 6  (Golgi apparatus)
   Genes: GCNT1
   Evidence: PMID 9915862

6. N-Acetylgalactosamine 4-Beta-Galactosyltransferase, Golgi Apparatus
   Uridine-5'-Diphosphate-D-Galactose + Core 6 => Proton + Uridine Diphosphate + F1Alpha  (Golgi apparatus)
   Note: EC 2.4.1.- NCD

7. Core 7 Alpha-Galnac-Transferase, Golgi Apparatus, EC 2.4.1.147
   Uridine-5'-Diphosphate-N-Acetyl-D-Galactosamine + Tn Antigen => Proton + Uridine Diphosphate + Core 7  (Golgi apparatus)
   Note: EC 2.4.1.- NCD

8. N-Acetylgalactosamine 3-Alpha-Galactosyltransferase, Golgi Apparatus, EC 2.4.1.148
   Uridine-5'-Diphosphate-D-Galactose + Tn Antigen => Proton + Uridine Diphosphate + Core 8  (Golgi apparatus)
   Note: EC 2.4.1.- NCD

9. N-Acetylgalactosamine 3-Beta-Galactosyltransferase, Golgi Apparatus, EC 2.4.1.122
   Uridine-5'-Diphosphate-D-Galactose + Tn Antigen => Proton + Uridine Diphosphate + T-Antigen (Core 1)  (Golgi apparatus)
   Genes: C1GALT1
   Evidence: PMID 11677243

10. Alpha 1, 4-N-Acetylglucosaminyltransferase, Golgi Apparatus, EC 2.4.1.228
   T-Antigen (Core 1) + Uridine-5'-Diphosphate-N-Acetyl-Alpha-D-Glucosamine => Proton + Uridine Diphosphate + GlcNac-Alpha-1,4-Core 1  (Golgi apparatus)
   Genes: A4GNT
   Evidence: PMID 10430883
   Note: EC 2.4.1.- NCD

11. Core 2 Acetylglucosaminyltransferase, Golgi Apparatus, EC 2.4.1.102
   T-Antigen (Core 1) + Uridine-5'-Diphosphate-N-Acetyl-Alpha-D-Glucosamine => Proton + Uridine Diphosphate + Core 2  (Golgi apparatus)
   Genes: GCNT3 or GCNT1 or GCNT4
   Evidence: PMID 10753916, 9915862

12. Alpha 1, 4-N-Acetylglucosaminyltransferase, Golgi Apparatus
   Uridine-5'-Diphosphate-N-Acetyl-Alpha-D-Glucosamine + Core 2 => Proton + Uridine Diphosphate + GlcNac-Alpha-1,4-Core 2  (Golgi apparatus)
   Genes: A4GNT
   Evidence: PMID 10430883
   Note: EC 2.4.1.- NCD

13. Beta-Galactoside Alpha-2, 3-Sialyltransferase (T Antigen), EC 2.4.99.4
   T-Antigen (Core 1) + Cytidine-5'-Monophosphate-N-Acetyl-Beta-Neuraminate => Proton + Cytidine 5'-Monophosphate + Sialyl-T Antigen  (Golgi apparatus)
   Genes: ST3GAL1 or ST3GAL1
   Evidence: PMID 10504389, 8027041

14. Alpha-N-Acetylgalactosaminide Alpha-2, 6-Sialyltransferase, EC 2.4.99.3
   Cytidine-5'-Monophosphate-N-Acetyl-Beta-Neuraminate + Sialyl-T Antigen => Proton + Cytidine 5'-Monophosphate + Disialyl-T Antigen  (Golgi apparatus)
   Genes: ST6GALNAC1
   Evidence: PMID 10536037

15. Alpha-N-Acetylgalactosaminide Alpha-2, 6-Sialyltransferase, EC 2.4.99.3
   Cytidine-5'-Monophosphate-N-Acetyl-Beta-Neuraminate + Tn Antigen => Proton + Cytidine 5'-Monophosphate + Sialyl-Tn Antigen  (Golgi apparatus)
   Genes: ST6GALNAC1

16. Beta-1, 3-Galactosyl-O-Glycosyl-Glycoprotein Beta-1, 6-N-Acetylglucosaminyltransferase, EC 2.4.1.102
   Uridine-5'-Diphosphate-N-Acetyl-Alpha-D-Glucosamine + Tn Antigen => Uridine Diphosphate + (GalNAc)1 (GlcNAc)1 (Ser/Thr)1  (Golgi apparatus)
   Genes: GCNT3 or GCNT4 or GCNT1

17. HMR 7181, EC 2.4.1.-
   Uridine-5'-Diphosphate-D-Galactose + (GalNAc)1 (GlcNAc)1 (Ser/Thr)1 => Uridine Diphosphate + (Gal)1 (GalNAc)1 (GlcNAc)1 (Ser/Thr)1  (Golgi apparatus)
   Genes: B4GALT5

18. HMR 7197, EC 2.6.1.5
   L-Serine => Water + Protein-Linked Serine Residue (Glycosaminoglycan Attachment Site)  (cytosol)

Genes: A4GNT, GCNT3, GCNT1, GCNT4, B3GNT6, GALNT8, GALNT12, GALNT1, GALNT9, GALNT4, GALNT10, GALNT13, GALNT6, GALNT15, GALNT5, GALNT2, GALNT7, GALNT14, GALNT11, GALNT3, C1GALT1, ST6GALNAC1, ST3GAL1, B4GALT5

Subsystem: O-glycan metabolism